Compound: Nigakihemiacetal A
KEGG compound C08772

## Properties
Formula: C22H34O7
Exact mass: 410.2305
Mol weight: 410.50

## Classification
Phytochemical compounds > Terpenoids > Triterpenoids (C30) > Dammarenes

## Cross-references
CAS: 30248-05-6
PubChem: 10965
ChEBI: 7567
KNApSAcK: C00003721
NIKKAJI: J34.251C
